Automatic matches of the figure's words to Homo sapiens gene names (unchecked): RAF1, PTEN, TSC2, STAT3, MTOR

Caption: Signaling pathways demonstrating the link between Gq-coupled receptors and induction of autoimmunity. The figure shows the major signaling pathways that are believed to regulate the extracellular signals transduce into lymphocytes, which include the classic PLC-β/PKC pathway (left) and inhibition of the PI3K-Akt pathway to maintain normal immune tolerance (right) while Gq can also facilitate the activation of the ERK-MAPK pathway, regulating the differentiation of lymphocytes and controlling the expression of cytokines (middle).
Paper: Gq-Coupled Receptors in Autoimmunity. Lu Zhang, et al. J Immunol Res. 2016;2016:3969023. PMC4739231, Figure 1
Pathway figure: Signaling pathways demonstrating the link between Gq-coupled receptors and induction of autoimmunity
